EC 2.4.1.254: cyanidin-3-O-glucoside 2''-O-glucuronosyltransferase

Reaction catalysed:
- cyanidin 3-O-beta-D-glucoside + UDP-alpha-D-glucuronate = cyanidin 3-O-(2-O-beta-D-glucuronosyl)-beta-D-glucoside + UDP + H(+)
Comments:
- The enzyme is highly specific for cyanidin 3-O-glucosides and UDP-alpha-D-glucuronate.
- Involved in the production of glucuronosylated anthocyanins that are the origin of the red coloration of flowers of Bellis perennis.
Class: Transferases (EC 2.-.-.-) > Glycosyltransferases (EC 2.4.-.-) > Hexosyltransferases (EC 2.4.1.-)
Rhea reactions: cyanidin 3-O-beta-D-glucoside + UDP-alpha-D-glucuronate = cyanidin 3-O-(2-O-beta-D-glucuronosyl)-beta-D-glucoside + UDP + H(+) (RHEA:28258)

Swiss-Prot proteins (1 in 1 organisms):
- Bellis perennis (English daisy): UGAT (Q5NTH0)
